ATG36 (SGD:S000003721)
Organism: Saccharomyces cerevisiae S288C
Type: Gene Ontology causal activity model

Annotated activities:
- ATG36 has autophagy cargo adaptor activity; part of pexophagy (occurs in peroxisome) [PMID 22643220]
- ATG36 acts in mitophagy [PMID 29673596]
Other statements:
- ATG36 (located in peroxisome) [PMID 22643220]